# ARGININE_BIOSYNTHESIS_II_

Organism: Arabidopsis thaliana
Source: PlantGSEA

arginine biosynthesis II (acetyl cycle)

Genes (9):
- NAGS1 (N-acetyl-l-glutamate synthase 1)
- AT2G19940 (Putative N-acetyl-gamma-glutamyl-phosphate reductase)
- CARB (carbamoyl phosphate synthetase B)
- WIN1 (HOPW1-1-interacting 1)
- NAGS2 (N-acetyl-l-glutamate synthase 2)
- NAGK (N-acetyl-l-glutamate kinase)
- CARA (carbamoyl phosphate synthetase A)
- AT5G10920 (L-Aspartase-like family protein)
- OTC (ornithine carbamoyltransferase)

Collection: other
